Phosphatidylglycerophosphate didodecanoyl (cpd15542) in ModelSEED biochemistry

formula C30H58O13P2, charge -2, mass 688.0

Synonyms: Phosphatidylglycerophosphate (didodecanoyl, n-C12:0)

BiGG pgp120

Formed in:
- H2O [inside] + ATP [inside] + Phosphatidylglycerophosphate didodecanoyl [inside] => ADP [inside] + Phosphate [inside] + H+ [inside] + Phosphatidylglycerophosphate didodecanoyl [outside] (rxn09094)
- Glycerol-3-phosphate + CDP-1,2-didodecanoylglycerol <=> CMP + Phosphatidylglycerophosphate didodecanoyl (rxn09108, EC 2.7.8.5)
Consumed in:
- H2O + Phosphatidylglycerophosphate didodecanoyl <=> Phosphate + H+ + Phosphatidylglycerol didodecanoyl (rxn09101, EC 3.1.3.27)